Lpar2, lysophosphatidic acid receptor 2 (Rattus norvegicus)

Lipid-related gene in the LIPID MAPS Proteome Database (LMP013573). Gene ID 498609.

Synonyms: Edg4; Pbx4; RGD1561336;
Alternate names: lysophosphatidic acid receptor 2; pre-B-cell leukemia transcription factor 4; endothelial differentiation, lysophosphatidic acid G-protein-coupled receptor 4;
Map Location: 16p14